CPEB1 (Homo sapiens): relations recorded in Comparative Toxicogenomics Database
Gene-to-gene relations here were derived automatically, often by joining two papers through a shared chemical. They need not mean that one gene acts on the other.

CPEB1 has its expression controlled by NOG [PMID 27188386].
CPEB1 is affected by 5-aza-2'-deoxycytidine [PMID 17145863, 23300844]; Arsenic Trioxide [PMID 20458559]; CGP 52608 [PMID 28238834]; N(alpha)-methyl-L-tryptophan [PMID 31054353]; acrylamide [PMID 32763439]; atrazine [PMID 22378314]; benzo[a]pyrene [PMID 27901495]; bisphenol A [PMID 27685785, 29275510, 30816183, 31601247, 32028606, 32528016]; cisplatin [PMID 23300844, 27392435]; copper(II) sulfate [PMID 19549813]; dorsomorphin [PMID 27188386]; entinostat [PMID 26272509, 27188386]; methylmercury chloride [PMID 28001369]; rotenone [PMID 29955902]; sunitinib [PMID 31533062]; temozolomide [PMID 31758290]; trichostatin A [PMID 24935251]; valproic acid [PMID 23179753, 29154799].
CPEB1 is in a complex with RORA.